iEcHS_1320: Membrane Lipid Metabolism
Organism: Escherichia coli HS
52 reactions and 15 genes.

reaction | equation | compartment | EC | gene rule | PMID
Acyl-CoA dehydrogenase (butanoyl-CoA) | Butanoyl-CoA + FAD <-> Crotonoyl-CoA + FADH2 | cytosol | 1.3.99.3, 1.3.8.1, 1.3.99.-, 1.3.3.6, 1.3.8.7 | fadE [EcHS_A0249] | -
3-hydroxyacyl-CoA dehydratase (3-hydroxybutanoyl-CoA) | (S)-3-Hydroxybutanoyl-CoA <-> Crotonoyl-CoA + H2O | cytosol | 4.2.1.150, 4.2.1.17, 4.2.1.55 | fadB [EcHS_A4069] or fadJ [EcHS_A2492] | -
Acyl-CoA dehydrogenase (hexanoyl-CoA) | FAD + Hexanoyl-CoA (n-C6:0CoA) <-> FADH2 + Trans-Hex-2-enoyl-CoA | cytosol | 1.3.99.3 | fadE [EcHS_A0249] | -
3-hydroxyacyl-CoA dehydratase (3-hydroxyhexanoyl-CoA) | (S)-3-Hydroxyhexanoyl-CoA <-> H2O + Trans-Hex-2-enoyl-CoA | cytosol | 4.2.1.17, 4.2.1.74 | fadB [EcHS_A4069] or fadJ [EcHS_A2492] | -
Acyl-CoA dehydrogenase (octanoyl-CoA) | FAD + Octanoyl-CoA (n-C8:0CoA) <-> FADH2 + Trans-Oct-2-enoyl-CoA | cytosol | 1.3.99.3, 1.3.99.-, 1.3.3.6, 1.3.8.8, 1.3.8.7 | fadE [EcHS_A0249] | -
3-hydroxyacyl-CoA dehydratase (3-hydroxyoctanoyl-CoA) | (S)-3-Hydroxyoctanoyl-CoA <-> H2O + Trans-Oct-2-enoyl-CoA | cytosol | 4.2.1.17, 4.2.1.74 | fadB [EcHS_A4069] or fadJ [EcHS_A2492] | -
Acyl-CoA dehydrogenase (decanoyl-CoA) | Decanoyl-CoA (n-C10:0CoA) + FAD <-> Trans-Dec-2-enoyl-CoA + FADH2 | cytosol | 1.3.99.3 | fadE [EcHS_A0249] | -
3-hydroxyacyl-CoA dehydratase (3-hydroxydecanoyl-CoA) | (S)-3-Hydroxydecanoyl-CoA <-> Trans-Dec-2-enoyl-CoA + H2O | cytosol | 4.2.1.17, 4.2.1.74 | fadB [EcHS_A4069] or fadJ [EcHS_A2492] | -
Acyl-CoA dehydrogenase (dodecanoyl-CoA) | Dodecanoyl-CoA (n-C12:0CoA) + FAD <-> Trans-Dodec-2-enoyl-CoA + FADH2 | cytosol | 1.3.99.3, 1.3.99.-, 1.3.3.6, 1.3.8.8, 1.3.8.7 | fadE [EcHS_A0249] | -
3-hydroxyacyl-CoA dehydratase (3-hydroxydodecanoyl-CoA) | (S)-3-Hydroxydodecanoyl-CoA <-> Trans-Dodec-2-enoyl-CoA + H2O | cytosol | 4.2.1.17, 4.2.1.74 | fadB [EcHS_A4069] or fadJ [EcHS_A2492] | -
Acyl-CoA dehydrogenase (tetradecanoyl-CoA) | FAD + Tetradecanoyl-CoA (n-C14:0CoA) <-> FADH2 + Trans-Tetradec-2-enoyl-CoA | cytosol | 1.3.99.3, 1.3.8.9, 1.3.99.-, 1.3.3.6, 1.3.8.8, 1.3.8.7 | fadE [EcHS_A0249] | -
3-cis-2-trans-enoyl-CoA isomerase | Tetradecenoyl-CoA (n-C14:1CoA) <-> Trans-Tetradec-2-enoyl-CoA | cytosol | 5.3.3.8 | fadB [EcHS_A4069] | -
3-hydroxyacyl-CoA dehydratase (3-hydroxytetradecanoyl-CoA) | (S)-3-Hydroxytetradecanoyl-CoA <-> H2O + Trans-Tetradec-2-enoyl-CoA | cytosol | 4.2.1.17, 4.2.1.74 | fadB [EcHS_A4069] or fadJ [EcHS_A2492] | -
Acyl-CoA dehydrogenase (octadecanoyl-CoA) | FAD + Stearoyl-CoA (n-C18:0CoA) <-> FADH2 + Trans-Octadec-2-enoyl-CoA | cytosol | - | fadE [EcHS_A0249] | -
3-cis-2-trans-enoyl-CoA isomerase | Octadecenoyl-CoA (n-C18:1CoA) <-> Trans-Octadec-2-enoyl-CoA | cytosol | 5.3.3.8 | fadB [EcHS_A4069] | -
3-hydroxyacyl-CoA dehydratase (3-hydroxyoctadecanoyl-CoA) | (S)-3-Hydroxyoctadecanoyl-CoA <-> H2O + Trans-Octadec-2-enoyl-CoA | cytosol | 4.2.1.134, 4.2.1.17 | fadB [EcHS_A4069] or fadJ [EcHS_A2492] | -
3-cis-2-trans-enoyl-CoA isomerase | Hexadecenoyl-CoA (n-C16:1CoA) <-> Trans-Hexadec-2-enoyl-CoA | cytosol | 5.3.3.8 | fadB [EcHS_A4069] | -
Acyl-CoA dehydrogenase (hexadecanoyl-CoA) | FAD + Palmitoyl-CoA (n-C16:0CoA) <-> FADH2 + Trans-Hexadec-2-enoyl-CoA | cytosol | 1.3.99.3, 1.3.8.9, 1.3.99.-, 1.3.3.6, 1.3.8.8, 1.3.8.7 | fadE [EcHS_A0249] | -
3-hydroxyacyl-CoA dehydratase (3-hydroxyhexadecanoyl-CoA) | (S)-3-Hydroxyhexadecanoyl-CoA <-> H2O + Trans-Hexadec-2-enoyl-CoA | cytosol | 4.2.1.17, 4.2.1.74 | fadB [EcHS_A4069] or fadJ [EcHS_A2492] | -
3-cis-2-trans-enoyl-CoA isomerase | Octadecenoyl-CoA (n-C18:1CoA) -> Trans-Octadec-2-enoyl-CoA | cytosol | 5.3.3.8 | fadB [EcHS_A4069] | -
3-cis-2-trans-enoyl-CoA isomerase | Hexadecenoyl-CoA (n-C16:1CoA) -> Trans-Hexadec-2-enoyl-CoA | cytosol | 5.3.3.8 | fadB [EcHS_A4069] | -
3-cis-2-trans-enoyl-CoA isomerase | Tetradecenoyl-CoA (n-C14:1CoA) -> Trans-Tetradec-2-enoyl-CoA | cytosol | 5.3.3.8 | fadB [EcHS_A4069] | -
Acetyl-CoA C-acetyltransferase | 2 Acetyl-CoA <-> Acetoacetyl-CoA + CoA | cytosol | 2.3.1.9 | atoB [EcHS_A2365] or fadI [EcHS_A2493] or fadA [EcHS_A4068] | -
3-hydroxyacyl-CoA dehydrogenase (acetoacetyl-CoA) | Acetoacetyl-CoA + H+ + NADH <-> (S)-3-Hydroxybutanoyl-CoA + NAD+ | cytosol | 1.1.1.35 | fadB [EcHS_A4069] or fadJ [EcHS_A2492] | -
3-hydroxyacyl-CoA dehydrogenase (acetoacetyl-CoA) | (S)-3-Hydroxybutanoyl-CoA + NAD+ -> Acetoacetyl-CoA + H+ + NADH | cytosol | 1.1.1.35 | fadB [EcHS_A4069] or fadJ [EcHS_A2492] | -
Acetyl-CoA C-acyltransferase (butanoyl-CoA) (r) | Acetyl-CoA + Butanoyl-CoA <-> 3-Oxohexanoyl-CoA + CoA | cytosol | 2.3.1.9, 2.3.1.16 | fadI [EcHS_A2493] or fadA [EcHS_A4068] | -
3-hydroxyacyl-CoA dehydrogenase (3-oxohexanoyl-CoA) | 3-Oxohexanoyl-CoA + H+ + NADH <-> (S)-3-Hydroxyhexanoyl-CoA + NAD+ | cytosol | 1.1.1.35, 1.1.1.211 | fadB [EcHS_A4069] or fadJ [EcHS_A2492] | -
3-hydroxyacyl-CoA dehydrogenase (3-oxohexanoyl-CoA) | (S)-3-Hydroxyhexanoyl-CoA + NAD+ -> 3-Oxohexanoyl-CoA + H+ + NADH | cytosol | 1.1.1.35, 1.1.1.211 | fadB [EcHS_A4069] or fadJ [EcHS_A2492] | -
Acetyl-CoA C-acyltransferase (hexanoyl-CoA) (r) | Acetyl-CoA + Hexanoyl-CoA (n-C6:0CoA) <-> 3-Oxooctanoyl-CoA + CoA | cytosol | 2.3.1.9 | fadI [EcHS_A2493] or fadA [EcHS_A4068] | -
3-hydroxyacyl-CoA dehydrogenase (3-oxooctanoyl-CoA) | 3-Oxooctanoyl-CoA + H+ + NADH <-> (S)-3-Hydroxyoctanoyl-CoA + NAD+ | cytosol | 1.1.1.35, 1.1.1.211 | fadB [EcHS_A4069] or fadJ [EcHS_A2492] | -
3-hydroxyacyl-CoA dehydrogenase (3-oxooctanoyl-CoA) | (S)-3-Hydroxyoctanoyl-CoA + NAD+ -> 3-Oxooctanoyl-CoA + H+ + NADH | cytosol | 1.1.1.35, 1.1.1.211 | fadJ [EcHS_A2492] or fadB [EcHS_A4069] | -
Acetyl-CoA C-acyltransferase (octanoyl-CoA) (r) | Acetyl-CoA + Octanoyl-CoA (n-C8:0CoA) <-> 3-Oxodecanoyl-CoA + CoA | cytosol | 2.3.1.9, 2.3.1.16 | fadI [EcHS_A2493] or fadA [EcHS_A4068] | -
3-hydroxyacyl-CoA dehydrogenase (3-oxodecanoyl-CoA) | 3-Oxodecanoyl-CoA + H+ + NADH <-> (S)-3-Hydroxydecanoyl-CoA + NAD+ | cytosol | 1.1.1.35, 1.1.1.211 | fadB [EcHS_A4069] or fadJ [EcHS_A2492] | -
3-hydroxyacyl-CoA dehydrogenase (3-oxodecanoyl-CoA) | (S)-3-Hydroxydecanoyl-CoA + NAD+ -> 3-Oxodecanoyl-CoA + H+ + NADH | cytosol | 1.1.1.35, 1.1.1.211 | fadB [EcHS_A4069] or fadJ [EcHS_A2492] | -
Acetyl-CoA C-acyltransferase (decanoyl-CoA) (r) | Acetyl-CoA + Decanoyl-CoA (n-C10:0CoA) <-> 3-Oxododecanoyl-CoA + CoA | cytosol | 2.3.1.9 | fadI [EcHS_A2493] or fadA [EcHS_A4068] | -
3-hydroxyacyl-CoA dehydrogenase (3-oxododecanoyl-CoA) | 3-Oxododecanoyl-CoA + H+ + NADH <-> (S)-3-Hydroxydodecanoyl-CoA + NAD+ | cytosol | 1.1.1.35, 1.1.1.211 | fadB [EcHS_A4069] or fadJ [EcHS_A2492] | -
3-hydroxyacyl-CoA dehydrogenase (3-oxododecanoyl-CoA) | (S)-3-Hydroxydodecanoyl-CoA + NAD+ -> 3-Oxododecanoyl-CoA + H+ + NADH | cytosol | 1.1.1.35, 1.1.1.211 | fadB [EcHS_A4069] or fadJ [EcHS_A2492] | -
Acetyl-CoA C-acyltransferase (dodecanoyl-CoA) (r) | Acetyl-CoA + Dodecanoyl-CoA (n-C12:0CoA) <-> 3-Oxotetradecanoyl-CoA + CoA | cytosol | 2.3.1.9, 2.3.1.16 | fadI [EcHS_A2493] or fadA [EcHS_A4068] | -
3-hydroxyacyl-CoA dehydrogenase (3-oxotetradecanoyl-CoA) | 3-Oxotetradecanoyl-CoA + H+ + NADH <-> (S)-3-Hydroxytetradecanoyl-CoA + NAD+ | cytosol | 1.1.1.35, 1.1.1.211 | fadB [EcHS_A4069] or fadJ [EcHS_A2492] | -
3-hydroxyacyl-CoA dehydrogenase (3-oxotetradecanoyl-CoA) | (S)-3-Hydroxytetradecanoyl-CoA + NAD+ -> 3-Oxotetradecanoyl-CoA + H+ + NADH | cytosol | 1.1.1.35, 1.1.1.211 | fadB [EcHS_A4069] or fadJ [EcHS_A2492] | -
Acetyl-CoA C-acyltransferase (tetradecanoyl-CoA) (r) | Acetyl-CoA + Tetradecanoyl-CoA (n-C14:0CoA) <-> 3-Oxohexadecanoyl-CoA + CoA | cytosol | 2.3.1.9, 2.3.1.16, 2.3.1.155 | fadI [EcHS_A2493] or fadA [EcHS_A4068] | -
3-hydroxyacyl-CoA dehydrogenase (3-oxohexadecanoyl-CoA) | 3-Oxohexadecanoyl-CoA + H+ + NADH <-> (S)-3-Hydroxyhexadecanoyl-CoA + NAD+ | cytosol | 1.1.1.35, 1.1.1.211 | fadB [EcHS_A4069] or fadJ [EcHS_A2492] | -
3-hydroxyacyl-CoA dehydrogenase (3-oxohexadecanoyl-CoA) | (S)-3-Hydroxyhexadecanoyl-CoA + NAD+ -> 3-Oxohexadecanoyl-CoA + H+ + NADH | cytosol | 1.1.1.35, 1.1.1.211 | fadB [EcHS_A4069] or fadJ [EcHS_A2492] | -
Acetyl-CoA acyltransferase (hexadecanoyl-CoA), (r) | 3-Oxooctadecanoyl-CoA + CoA <-> Acetyl-CoA + Palmitoyl-CoA (n-C16:0CoA) | cytosol | - | fadI [EcHS_A2493] or fadA [EcHS_A4068] | -
Acetyl-CoA carboxylase | Acetyl-CoA + ATP + Bicarbonate -> ADP + H+ + Malonyl CoA + Phosphate | cytosol | 6.4.1.2 | accA [EcHS_A0187] and accD [EcHS_A2467] and accB [EcHS_A3447] and accC [EcHS_A3448] | -
Malonyl-CoA-ACP transacylase | Acyl carrier protein + Malonyl CoA <-> CoA + Malonyl-[acyl-carrier protein] | cytosol | 2.3.1.85, 2.3.1.86, 2.3.1.0, 2.3.1.39, 2.3.1.- | acpP [EcHS_A1216] and fabD [EcHS_A1214] | -
Beta-ketoacyl-ACP synthase | Acetyl-ACP + H+ + Malonyl-[acyl-carrier protein] -> Acyl carrier protein + Acetoacetyl-ACP + CO2 | cytosol | 2.3.1.180, 2.3.1.85, 2.3.1.86, 2.3.1.179, 2.3.1.-, 2.3.1.41 | fabB [EcHS_A2474] or fabF [EcHS_A1217] | -
Acetyl-CoA ACP transacylase | Acyl carrier protein + Acetyl-CoA <-> Acetyl-ACP + CoA | cytosol | 2.3.1.180, 2.3.1.85, 2.3.1.86, 2.3.1.179, 2.3.1.-, 2.3.1.38, 2.3.1.41 | acpP [EcHS_A1216] and fabH [EcHS_A1213] | -
Beta-ketoacyl-ACP synthase (2) | Acetyl-CoA + H+ + Malonyl-[acyl-carrier protein] -> Acetoacetyl-ACP + CO2 + CoA | cytosol | 2.3.1.180 | fabH [EcHS_A1213] | -
Malonyl-ACP decarboxylase | H+ + Malonyl-[acyl-carrier protein] -> Acetyl-ACP + CO2 | cytosol | 4.1.1.87 | fabB [EcHS_A2474] | -
3-hydroxyacyl-CoA dehydrogenase (3-oxooctadecanoyl-CoA), peroxisomal | 3-Oxooctadecanoyl-CoA + H+ + NADH <-> (S)-3-Hydroxyoctadecanoyl-CoA + NAD+ | cytosol | 1.1.1.35 | fadB [EcHS_A4069] or fadJ [EcHS_A2492] | -
3-hydroxyacyl-CoA dehydrogenase (3-oxooctadecanoyl-CoA) | (S)-3-Hydroxyoctadecanoyl-CoA + NAD+ -> 3-Oxooctadecanoyl-CoA + H+ + NADH | cytosol | 1.1.1.35 | fadB [EcHS_A4069] or fadJ [EcHS_A2492] | -

Genes: atoB, fadI, fadA, accA, accD, accB, accC, fadE, acpP, fabH, fadB, fadJ, fabB, fabF, fabD